Candidate Homo sapiens genes, from OCR of the figure and alias matching: TNF, BAX, FADD, TRADD, TRAF2

Caption: . TNF signaling in the liver. TNF-binds to its receptors, e.g. TNF-R1, and can thereby activate the pro-apoptotic caspase cascades (via TRADD, FADD and cleavage of pro-caspase 8) or the anti-apoptotic NF-kappaB pathway (via activation of the IKK-complex resulting in phosphorylation of IkBalpha, subsequent translocation of NF-kappaB to the nucleus and expression of NF-kappaB re-sponsive genes). For details, please see main text.
Paper: Balance of inflammatory pathways and interplay of immune cells in the liver during homeostasis and injury. Christer Baeck, et al. EXCLI J. 2014;13:67-81. PMC4464465, Figure 4
Pathway figure: Balance of inflammatory pathways and interplay of immune cells in the liver during homeostasis and injury
